N-acetyltryptophan
Rattus norvegicus, Comparative Toxicogenomics Database, MeSH C006392

Interactions in context:
- N-acetyltryptophan inhibits the reaction [Aluminum Chloride results in decreased activity of ACHE protein] (PMID 29185389)

Effects on cell and tissue processes:
- N-acetyltryptophan affects the reaction [Aluminum Chloride results in decreased cell redox homeostasis], in Corpus Striatum (PMID 29185389)
- N-acetyltryptophan inhibits the reaction [Aluminum Chloride results in decreased cell redox homeostasis], in Hippocampus (PMID 29185389)
